# glutathione:L-amino-acid 5-glutamyltransferase
KEGG reaction R01262

Equation
Glutathione + L-Amino acid <=> Cys-Gly + (5-L-Glutamyl)-L-amino acid

Compounds
  Glutathione (C00051, C10H17N3O6S)
  L-Amino acid (C00151, C2H4NO2R)
  Cys-Gly (C01419, C5H10N2O3S)
  (5-L-Glutamyl)-L-amino acid (C03740, C7H11N2O5R)

Substrate-product pairs
  Glutathione / Cys-Gly (RC00064)
  L-Amino acid / (5-L-Glutamyl)-L-amino acid (RC00064)

Pathways
  Glutathione metabolism (map00480)
  Metabolic pathways (map01100)

Enzymes
  gamma-glutamyltransferase (EC 2.3.2.2)

Orthologs
  gamma-glutamyltranspeptidase / glutathione hydrolase (ggt, K00681): human GGT6, GGT1, GGT7, GGT5; budding yeast ECM38; E. coli ggt
  gamma-glutamyltranspeptidase / glutathione hydrolase / leukotriene-C4 hydrolase (GGT1_5, CD224, K18592): human GGT2, GGT1, GGT5; Arabidopsis GGT3, GGT4, GGT1, GGT2
